Salb-GEM: Reactions with no subsystem (part 2 of 4)
Organism: Streptomyces albus J1074
635 reactions and 393 genes.

reaction | equation | compartment | EC | gene rule | PMID
R00621 | 2-Oxoglutarate + H+ + Thiamine diphosphate → 3-Carboxy-1-hydroxypropyl-ThPP + CO2 | cytoplasm | 1.4.3.6 | XNR_1523 | -
R03316 | 3-Carboxy-1-hydroxypropyl-ThPP + Enzyme N6-(lipoyl)lysine + H+ ⇌ [Dihydrolipoyllysine-residue succinyltransferase] S-succinyldihydrolipoyllysine + Thiamine diphosphate | cytoplasm | 1.2.4.2 | XNR_1523 | -
3,3'-biflaviolin synthase | 2 flaviolin + H+ + NADPH + O2 → 3,3'-biflaviolin + 2 H2O + NADP+ | cytoplasm | 1.14.21.7 | XNR_5809 | -
3,6-anhydro-L-galactonate cycloisomerase | 3,6-anhydro-L-galactonate → 2-dehydro-3-deoxy-L-galactonate | cytoplasm | 5.5.1.25 | XNR_5718 | -
3,8'-biflaviolin synthase | 2 flaviolin + H+ + NADPH + O2 → 3,8'-biflaviolin + 2 H2O + NADP+ | cytoplasm | 1.14.21.7 | XNR_5809 | -
3,8-divinyl-protochlorophyllide oxidoreductase | 3,8-divinylprotochlorophyllidea + H+ + NADPH → 3,8-divinylchlorophyllidea + NADP+ | cytoplasm | 1.3.1.33 | XNR_0646 or XNR_0883 or XNR_0949 or XNR_1292 | -
3-chlorobenzaldehyde dehydrogenase | 3-chlorobenzaldehyde + H2O + NAD+ → 3-chlorobenzoate + 2 H+ + NADH | cytoplasm | 1.2.1.28 | XNR_3418 | -
3-oxoacyl-[acyl-carrier-protein] synthase (ante-iso-C7:0) | Ante-isovaleryl-ACP (ante-iso-C5:0ACP) + H+ + Malonyl-[acyl-carrier protein] → 3-Oxoante-isoheptanoyl-[acyl-carrier protein] + acyl carrier protein + CO2 | cytoplasm | 2.3.1.179 | XNR_4509 | -
3-oxoacyl-[acyl-carrier-protein] reductase (ante-iso-C7:0) | 3-Oxoante-isoheptanoyl-[acyl-carrier protein] + H+ + NADPH ⇌ (R)-3-Hydroxyante-isoheptanoyl-[acyl-carrier protein] + NADP+ | cytoplasm | 1.1.1.100 | XNR_0589 or XNR_3581 or XNR_4461 or XNR_4989 or XNR_5007 or XNR_5492 or XNR_5493 or XNR_5881 | -
3-hydroxyacyl-[acyl-carrier-protein] dehydratase (ante-iso-C7:0) | (R)-3-Hydroxyante-isoheptanoyl-[acyl-carrier protein] → H2O + trans-ante-isohep-2-enoyl-[acyl-carrier protein] | cytoplasm | 4.2.1.58 | - | -
enoyl-[acyl-carrier-protein] reductase (NADH) (ante-iso-C7:0) | H+ + NADH + trans-ante-isohep-2-enoyl-[acyl-carrier protein] → Ante-isoheptanoyl-ACP (ante-iso-C7:0ACP) + NAD+ | cytoplasm | 1.3.1.9 | XNR_5008 | -
3-oxoacyl-[acyl-carrier-protein] synthase (ante-iso-C9:0) | Ante-isoheptanoyl-ACP (ante-iso-C7:0ACP) + H+ + Malonyl-[acyl-carrier protein] → 3-Oxoante-isononanoyl-[acyl-carrier protein] + acyl carrier protein + CO2 | cytoplasm | 2.3.1.179 | XNR_4509 | -
3-oxoacyl-[acyl-carrier-protein] reductase (ante-iso-C9:0) | 3-Oxoante-isononanoyl-[acyl-carrier protein] + H+ + NADPH ⇌ (R)-3-Hydroxyante-isononanoyl-[acyl-carrier protein] + NADP+ | cytoplasm | 1.1.1.100 | XNR_0589 or XNR_3581 or XNR_4461 or XNR_4989 or XNR_5007 or XNR_5492 or XNR_5493 or XNR_5881 | -
3-hydroxyacyl-[acyl-carrier-protein] dehydratase (ante-iso-C9:0) | (R)-3-Hydroxyante-isononanoyl-[acyl-carrier protein] → H2O + trans-ante-isonon-2-enoyl-[acyl-carrier protein] | cytoplasm | 4.2.1.58 | - | -
enoyl-[acyl-carrier-protein] reductase (NADH) (ante-iso-C9:0) | H+ + NADH + trans-ante-isonon-2-enoyl-[acyl-carrier protein] → Ante-isononanoyl-ACP (ante-iso-C9:0ACP) + NAD+ | cytoplasm | 1.3.1.9 | XNR_5008 | -
3-oxoacyl-[acyl-carrier-protein] synthase (ante-iso-C11:0) | Ante-isononanoyl-ACP (ante-iso-C9:0ACP) + H+ + Malonyl-[acyl-carrier protein] → 3-Oxoante-isoundecanoyl-[acyl-carrier protein] + acyl carrier protein + CO2 | cytoplasm | 2.3.1.179 | XNR_4509 | -
3-oxoacyl-[acyl-carrier-protein] reductase (ante-iso-C11:0) | 3-Oxoante-isoundecanoyl-[acyl-carrier protein] + H+ + NADPH ⇌ (R)-3-Hydroxyante-isoundecanoyl-[acyl-carrier protein] + NADP+ | cytoplasm | 1.1.1.100 | XNR_0589 or XNR_3581 or XNR_4461 or XNR_4989 or XNR_5007 or XNR_5492 or XNR_5493 or XNR_5881 | -
3-hydroxyacyl-[acyl-carrier-protein] dehydratase (ante-iso-C11:0) | (R)-3-Hydroxyante-isoundecanoyl-[acyl-carrier protein] → H2O + trans-ante-isoundec-2-enoyl-[acyl-carrier protein] | cytoplasm | 4.2.1.58 | - | -
enoyl-[acyl-carrier-protein] reductase (NADH) (ante-iso-C11:0) | H+ + NADH + trans-ante-isoundec-2-enoyl-[acyl-carrier protein] → Ante-isoundecanoyl-ACP (ante-iso-C11:0ACP) + NAD+ | cytoplasm | 1.3.1.9 | XNR_5008 | -
3-oxoacyl-[acyl-carrier-protein] synthase (ante-iso-C13:0) | Ante-isoundecanoyl-ACP (ante-iso-C11:0ACP) + H+ + Malonyl-[acyl-carrier protein] → 3-Oxoante-isotridecanoyl-[acyl-carrier protein] + acyl carrier protein + CO2 | cytoplasm | 2.3.1.179 | XNR_4509 | -
3-oxoacyl-[acyl-carrier-protein] reductase (ante-iso-C13:0) | 3-Oxoante-isotridecanoyl-[acyl-carrier protein] + H+ + NADPH ⇌ (R)-3-Hydroxyante-isotridecanoyl-[acyl-carrier protein] + NADP+ | cytoplasm | 1.1.1.100 | XNR_0589 or XNR_3581 or XNR_4461 or XNR_4989 or XNR_5007 or XNR_5492 or XNR_5493 or XNR_5881 | -
3-hydroxyacyl-[acyl-carrier-protein] dehydratase (ante-iso-C13:0) | (R)-3-Hydroxyante-isotridecanoyl-[acyl-carrier protein] → H2O + trans-ante-isotridec-2-enoyl-[acyl-carrier protein] | cytoplasm | 4.2.1.58 | - | -
enoyl-[acyl-carrier-protein] reductase (NADH) (ante-iso-C13:0) | H+ + NADH + trans-ante-isotridec-2-enoyl-[acyl-carrier protein] → Ante-isotridecanoyl-ACP (ante-iso-C13:0ACP) + NAD+ | cytoplasm | 1.3.1.9 | XNR_5008 | -
3-oxoacyl-[acyl-carrier-protein] synthase (ante-iso-C15:0) | Ante-isotridecanoyl-ACP (ante-iso-C13:0ACP) + H+ + Malonyl-[acyl-carrier protein] → 3-Oxoante-isopentadecanoyl-[acyl-carrier protein] + acyl carrier protein + CO2 | cytoplasm | 2.3.1.179 | XNR_4509 | -
3-oxoacyl-[acyl-carrier-protein] reductase (ante-iso-C15:0) | 3-Oxoante-isopentadecanoyl-[acyl-carrier protein] + H+ + NADPH ⇌ (R)-3-Hydroxyante-isopentadecanoyl-[acyl-carrier protein] + NADP+ | cytoplasm | 1.1.1.100 | XNR_0589 or XNR_3581 or XNR_4461 or XNR_4989 or XNR_5007 or XNR_5492 or XNR_5493 or XNR_5881 | -
3-hydroxyacyl-[acyl-carrier-protein] dehydratase (ante-iso-C15:0) | (R)-3-Hydroxyante-isopentadecanoyl-[acyl-carrier protein] → H2O + trans-ante-isopentadec-2-enoyl-[acyl-carrier protein] | cytoplasm | 4.2.1.58 | - | -
enoyl-[acyl-carrier-protein] reductase (NADH) (ante-iso-C15:0) | H+ + NADH + trans-ante-isopentadec-2-enoyl-[acyl-carrier protein] → Ante-isopentadecanoyl-ACP (ante-iso-C15:0ACP) + NAD+ | cytoplasm | 1.3.1.9 | XNR_5008 | -
3-oxoacyl-[acyl-carrier-protein] synthase (ante-iso-C17:0) | Ante-isopentadecanoyl-ACP (ante-iso-C15:0ACP) + H+ + Malonyl-[acyl-carrier protein] → 3-Oxoante-isoheptadecanoyl-[acyl-carrier protein] + acyl carrier protein + CO2 | cytoplasm | 2.3.1.179 | XNR_4509 | -
3-oxoacyl-[acyl-carrier-protein] reductase (ante-iso-C17:0) | 3-Oxoante-isoheptadecanoyl-[acyl-carrier protein] + H+ + NADPH ⇌ (R)-3-Hydroxyante-isoheptadecanoyl-[acyl-carrier protein] + NADP+ | cytoplasm | 1.1.1.100 | XNR_0589 or XNR_3581 or XNR_4461 or XNR_4989 or XNR_5007 or XNR_5492 or XNR_5493 or XNR_5881 | -
3-hydroxyacyl-[acyl-carrier-protein] dehydratase (ante-iso-C17:0) | (R)-3-Hydroxyante-isoheptadecanoyl-[acyl-carrier protein] → H2O + trans-ante-isoheptadec-2-enoyl-[acyl-carrier protein] | cytoplasm | 4.2.1.58 | - | -
enoyl-[acyl-carrier-protein] reductase (NADH) (ante-iso-C17:0) | H+ + NADH + trans-ante-isoheptadec-2-enoyl-[acyl-carrier protein] → Ante-isoheptadecanoyl-ACP (ante-iso-C17:0ACP) + NAD+ | cytoplasm | 1.3.1.9 | XNR_5008 | -
1-heptadecanoyl-sn-glycerol 3-phosphate O-acyltransferase (ante-iso-C17:0) | 1-ante-isoheptadecanoyl-sn-glycerol 3-phosphate + Ante-isoheptadecanoyl-ACP (ante-iso-C17:0ACP) → acyl carrier protein + 1,2-diante-isoheptadecanoyl-sn-glycerol 3-phosphate | cytoplasm | 2.3.1.51 | XNR_0090 or XNR_4758 or XNR_5063 or XNR_5281 or XNR_5575 | -
CDP-diacylglycerol synthetase (ante-iso-C17:0) | CTP + H+ + 1,2-diante-isoheptadecanoyl-sn-glycerol 3-phosphate → CDP-1,2-diante-isoheptadecanoylglycerol + Diphosphate | cytoplasm | 2.7.7.41 | XNR_1196 | -
cardiolipin synthase II (ante-iso-C17:0) | CDP-1,2-diante-isoheptadecanoylglycerol + Phosphatidylglycerol (diante-isoheptadecanoyl, ante-iso-C17:0) → cardiolipin (ante-isotetraheptadecanoyl, ante-iso-C17:0) + CMP + H+ | cytoplasm | 2.7.8.41 | XNR_5455 | -
Phosphatidylglycerol synthase (ante-iso-C17:0) | CDP-1,2-diante-isoheptadecanoylglycerol + Glycerol 3-phosphate → CMP + H+ + Phosphatidylglycerophosphate (diante-isoheptadecanoyl, ante-iso-C17:0) | cytoplasm | 2.7.8.5 | XNR_1110 or XNR_5326 | -
Phosphatidylinositol synthase (ante-iso-C17:0) | CDP-1,2-diante-isoheptadecanoylglycerol + myo-Inositol → CMP + H+ + phosphatidylinositol (diante-isoheptadecanoyl, ante-iso-C17:0) | cytoplasm | - | XNR_5326 | -
Phosphatidylserine syntase (ante-iso-C17:0) | CDP-1,2-diante-isoheptadecanoylglycerol + L-Serine → CMP + H+ + phosphatidylserine (diante-isoheptadecanoyl, ante-iso-C17:0) | cytoplasm | 2.7.8.8 | XNR_0462 or XNR_3542 | -
Phosphatidylserine decarboxylase (ante-iso-C17:0) | H+ + phosphatidylserine (diante-isoheptadecanoyl, ante-iso-C17:0) → CO2 + phosphatidylethanolamine (diante-isoheptadecanoyl, ante-iso-C17:0) | cytoplasm | 4.1.1.65 | XNR_0461 | -
Phosphatidate phosphatase (ante-iso-C17:0) | H2O + 1,2-diante-isoheptadecanoyl-sn-glycerol 3-phosphate → Phosphate + 1,2-Diacyl-sn-glycerol (diante-isoheptadecanoyl, ante-iso-C17:0) | cytoplasm | 3.1.3.4 | - | -
Triacylglycerol synthase (ante-iso-C17:0) | Ante-isoheptadecanoyl-ACP (ante-iso-C17:0ACP) + 1,2-Diacyl-sn-glycerol (diante-isoheptadecanoyl, ante-iso-C17:0) → acyl carrier protein + Triacylglycerol (triante-isoheptadecanoyl, ante-iso-C17:0) | cytoplasm | 2.3.1.20 | - | -
acyl-(acyl carrier protein):phosphate acyltransferase (ante-iso-C17:0) | Ante-isoheptadecanoyl-ACP (ante-iso-C17:0ACP) + H+ + Phosphate → acyl carrier protein + Ante-isoheptadecanoyl-phosphate (ante-iso-C17:0) | cytoplasm | - | - | -
acylphosphatase (ante-iso-C17:0) | Ante-isoheptadecanoyl-phosphate (ante-iso-C17:0) + H2O → Ante-isoheptadecanoate (ante-iso-C17:0) + 2 H+ + Phosphate | cytoplasm | 3.6.1.7 | XNR_1231 | -
acyl-phosphate:glycerol-3-phosphate acyltransferase (ante-iso-C17:0) | Ante-isoheptadecanoyl-phosphate (ante-iso-C17:0) + Glycerol 3-phosphate → 1-ante-isoheptadecanoyl-sn-glycerol 3-phosphate + H+ + Phosphate | cytoplasm | - | - | -
enoyl-[acyl-carrier-protein] reductase (NADPH) (ante-iso-C17:0) | H+ + NADPH + trans-ante-isoheptadec-2-enoyl-[acyl-carrier protein] → Ante-isoheptadecanoyl-ACP (ante-iso-C17:0ACP) + NADP+ | cytoplasm | 1.3.1.10 | XNR_5008 | -
1-pentadecanoyl-sn-glycerol 3-phosphate O-acyltransferase (ante-iso-C15:0) | 1-ante-isopentadecanoyl-sn-glycerol 3-phosphate + Ante-isopentadecanoyl-ACP (ante-iso-C15:0ACP) → acyl carrier protein + 1,2-diante-isopentadecanoyl-sn-glycerol 3-phosphate | cytoplasm | 2.3.1.51 | XNR_0090 or XNR_4758 or XNR_5063 or XNR_5281 or XNR_5575 | -
CDP-diacylglycerol synthetase (ante-iso-C15:0) | CTP + H+ + 1,2-diante-isopentadecanoyl-sn-glycerol 3-phosphate → CDP-1,2-diante-isopentadecanoylglycerol + Diphosphate | cytoplasm | 2.7.7.41 | XNR_1196 | -
cardiolipin synthase II (ante-iso-C15:0) | CDP-1,2-diante-isopentadecanoylglycerol + Phosphatidylglycerol (diante-isopentadecanoyl, ante-iso-C15:0) → cardiolipin (ante-isotetrapentadecanoyl, ante-iso-C15:0) + CMP + H+ | cytoplasm | 2.7.8.41 | XNR_5455 | -
Phosphatidylglycerol synthase (ante-iso-C15:0) | CDP-1,2-diante-isopentadecanoylglycerol + Glycerol 3-phosphate → CMP + H+ + Phosphatidylglycerophosphate (diante-isopentadecanoyl, ante-iso-C15:0) | cytoplasm | 2.7.8.5 | XNR_1110 or XNR_5326 | -
Phosphatidylinositol synthase (ante-iso-C15:0) | CDP-1,2-diante-isopentadecanoylglycerol + myo-Inositol → CMP + H+ + phosphatidylinositol (diante-isopentadecanoyl, ante-iso-C15:0) | cytoplasm | - | XNR_5326 | -
Phosphatidylserine syntase (ante-iso-C15:0) | CDP-1,2-diante-isopentadecanoylglycerol + L-Serine → CMP + H+ + phosphatidylserine (diante-isopentadecanoyl, ante-iso-C15:0) | cytoplasm | 2.7.8.8 | XNR_0462 or XNR_3542 | -
Phosphatidylserine decarboxylase (ante-iso-C15:0) | H+ + phosphatidylserine (diante-isopentadecanoyl, ante-iso-C15:0) → CO2 + phosphatidylethanolamine (diante-isopentadecanoyl, ante-iso-C15:0) | cytoplasm | 4.1.1.65 | XNR_0461 | -
Phosphatidate phosphatase (ante-iso-C15:0) | H2O + 1,2-diante-isopentadecanoyl-sn-glycerol 3-phosphate → Phosphate + 1,2-Diacyl-sn-glycerol (diante-isopentadecanoyl, ante-iso-C15:0) | cytoplasm | 3.1.3.4 | - | -
Triacylglycerol synthase (ante-iso-C15:0) | Ante-isopentadecanoyl-ACP (ante-iso-C15:0ACP) + 1,2-Diacyl-sn-glycerol (diante-isopentadecanoyl, ante-iso-C15:0) → acyl carrier protein + Triacylglycerol (triante-isopentadecanoyl, ante-iso-C15:0) | cytoplasm | 2.3.1.20 | - | -
acyl-(acyl carrier protein):phosphate acyltransferase (ante-iso-C15:0) | Ante-isopentadecanoyl-ACP (ante-iso-C15:0ACP) + H+ + Phosphate → acyl carrier protein + Ante-isopentadecanoyl-phosphate (ante-iso-C15:0) | cytoplasm | - | - | -
acylphosphatase (ante-iso-C15:0) | Ante-isopentadecanoyl-phosphate (ante-iso-C15:0) + H2O → Ante-isopentadecanoate (ante-iso-C15:0) + 2 H+ + Phosphate | cytoplasm | 3.6.1.7 | XNR_1231 | -
acyl-phosphate:glycerol-3-phosphate acyltransferase (ante-iso-C15:0) | Ante-isopentadecanoyl-phosphate (ante-iso-C15:0) + Glycerol 3-phosphate → 1-ante-isopentadecanoyl-sn-glycerol 3-phosphate + H+ + Phosphate | cytoplasm | - | - | -
enoyl-[acyl-carrier-protein] reductase (NADPH) (ante-iso-C15:0) | H+ + NADPH + trans-ante-isopentadec-2-enoyl-[acyl-carrier protein] → Ante-isopentadecanoyl-ACP (ante-iso-C15:0ACP) + NADP+ | cytoplasm | 1.3.1.10 | XNR_5008 | -
enoyl-[acyl-carrier-protein] reductase (NADPH) (ante-iso-C13:0) | H+ + NADPH + trans-ante-isotridec-2-enoyl-[acyl-carrier protein] → Ante-isotridecanoyl-ACP (ante-iso-C13:0ACP) + NADP+ | cytoplasm | 1.3.1.10 | XNR_5008 | -
enoyl-[acyl-carrier-protein] reductase (NADPH) (ante-iso-C11:0) | H+ + NADPH + trans-ante-isoundec-2-enoyl-[acyl-carrier protein] → Ante-isoundecanoyl-ACP (ante-iso-C11:0ACP) + NADP+ | cytoplasm | 1.3.1.10 | XNR_5008 | -
enoyl-[acyl-carrier-protein] reductase (NADPH) (ante-iso-C9:0) | H+ + NADPH + trans-ante-isonon-2-enoyl-[acyl-carrier protein] → Ante-isononanoyl-ACP (ante-iso-C9:0ACP) + NADP+ | cytoplasm | 1.3.1.10 | XNR_5008 | -
enoyl-[acyl-carrier-protein] reductase (NADPH) (ante-iso-C7:0) | H+ + NADPH + trans-ante-isohep-2-enoyl-[acyl-carrier protein] → Ante-isoheptanoyl-ACP (ante-iso-C7:0ACP) + NADP+ | cytoplasm | 1.3.1.10 | XNR_5008 | -
3-oxoacyl-[acyl-carrier-protein] synthase (iso-C6:0) | H+ + Isobutyryl-ACP (iso-C4:0ACP) + Malonyl-[acyl-carrier protein] → 3-Oxoisohexanoyl-[acyl-carrier protein] + acyl carrier protein + CO2 | cytoplasm | 2.3.1.179 | XNR_4509 | -
3-oxoacyl-[acyl-carrier-protein] reductase (iso-C6:0) | 3-Oxoisohexanoyl-[acyl-carrier protein] + H+ + NADPH ⇌ (R)-3-Hydroxyisohexanoyl-[acyl-carrier protein] + NADP+ | cytoplasm | 1.1.1.100 | XNR_0589 or XNR_3581 or XNR_4461 or XNR_4989 or XNR_5007 or XNR_5492 or XNR_5493 or XNR_5881 | -
3-hydroxyacyl-[acyl-carrier-protein] dehydratase (iso-C6:0) | (R)-3-Hydroxyisohexanoyl-[acyl-carrier protein] → H2O + trans-isohex-2-enoyl-[acyl-carrier protein] | cytoplasm | 4.2.1.58 | - | -
enoyl-[acyl-carrier-protein] reductase (NADH) (iso-C6:0) | H+ + NADH + trans-isohex-2-enoyl-[acyl-carrier protein] → Isohexanoyl-ACP (iso-C6:0ACP) + NAD+ | cytoplasm | 1.3.1.9 | XNR_5008 | -
3-oxoacyl-[acyl-carrier-protein] synthase (iso-C8:0) | H+ + Isohexanoyl-ACP (iso-C6:0ACP) + Malonyl-[acyl-carrier protein] → 3-Oxoisooctanoyl-[acyl-carrier protein] + acyl carrier protein + CO2 | cytoplasm | 2.3.1.179 | XNR_4509 | -
3-oxoacyl-[acyl-carrier-protein] reductase (iso-C8:0) | 3-Oxoisooctanoyl-[acyl-carrier protein] + H+ + NADPH ⇌ (R)-3-Hydroxyisooctanoyl-[acyl-carrier protein] + NADP+ | cytoplasm | 1.1.1.100 | XNR_0589 or XNR_3581 or XNR_4461 or XNR_4989 or XNR_5007 or XNR_5492 or XNR_5493 or XNR_5881 | -
3-hydroxyacyl-[acyl-carrier-protein] dehydratase (iso-C8:0) | (R)-3-Hydroxyisooctanoyl-[acyl-carrier protein] → H2O + trans-isooct-2-enoyl-[acyl-carrier protein] | cytoplasm | 4.2.1.58 | - | -
enoyl-[acyl-carrier-protein] reductase (NADH) (iso-C8:0) | H+ + NADH + trans-isooct-2-enoyl-[acyl-carrier protein] → Isooctanoyl-ACP (iso-C8:0ACP) + NAD+ | cytoplasm | 1.3.1.9 | XNR_5008 | -
3-oxoacyl-[acyl-carrier-protein] synthase (iso-C10:0) | H+ + Isooctanoyl-ACP (iso-C8:0ACP) + Malonyl-[acyl-carrier protein] → 3-Oxoisodecanoyl-[acyl-carrier protein] + acyl carrier protein + CO2 | cytoplasm | 2.3.1.179 | XNR_4509 | -
3-oxoacyl-[acyl-carrier-protein] reductase (iso-C10:0) | 3-Oxoisodecanoyl-[acyl-carrier protein] + H+ + NADPH ⇌ (R)-3-Hydroxyisodecanoyl-[acyl-carrier protein] + NADP+ | cytoplasm | 1.1.1.100 | XNR_0589 or XNR_3581 or XNR_4461 or XNR_4989 or XNR_5007 or XNR_5492 or XNR_5493 or XNR_5881 | -
3-hydroxyacyl-[acyl-carrier-protein] dehydratase (iso-C10:0) | (R)-3-Hydroxyisodecanoyl-[acyl-carrier protein] → H2O + trans-isodec-2-enoyl-[acyl-carrier protein] | cytoplasm | 4.2.1.58 | - | -
enoyl-[acyl-carrier-protein] reductase (NADH) (iso-C10:0) | H+ + NADH + trans-isodec-2-enoyl-[acyl-carrier protein] → Isodecanoyl-ACP (iso-C10:0ACP) + NAD+ | cytoplasm | 1.3.1.9 | XNR_5008 | -
3-oxoacyl-[acyl-carrier-protein] synthase (iso-C12:0) | H+ + Isodecanoyl-ACP (iso-C10:0ACP) + Malonyl-[acyl-carrier protein] → 3-Oxoisododecanoyl-[acyl-carrier protein] + acyl carrier protein + CO2 | cytoplasm | 2.3.1.179 | XNR_4509 | -
3-oxoacyl-[acyl-carrier-protein] reductase (iso-C12:0) | 3-Oxoisododecanoyl-[acyl-carrier protein] + H+ + NADPH ⇌ (R)-3-Hydroxyisododecanoyl-[acyl-carrier protein] + NADP+ | cytoplasm | 1.1.1.100 | XNR_0589 or XNR_3581 or XNR_4461 or XNR_4989 or XNR_5007 or XNR_5492 or XNR_5493 or XNR_5881 | -
3-hydroxyacyl-[acyl-carrier-protein] dehydratase (iso-C12:0) | (R)-3-Hydroxyisododecanoyl-[acyl-carrier protein] → H2O + trans-isododec-2-enoyl-[acyl-carrier protein] | cytoplasm | 4.2.1.58 | - | -
enoyl-[acyl-carrier-protein] reductase (NADH) (iso-C12:0) | H+ + NADH + trans-isododec-2-enoyl-[acyl-carrier protein] → Isododecanoyl-ACP (iso-C12:0ACP) + NAD+ | cytoplasm | 1.3.1.9 | XNR_5008 | -
3-oxoacyl-[acyl-carrier-protein] synthase (iso-C14:0) | H+ + Isododecanoyl-ACP (iso-C12:0ACP) + Malonyl-[acyl-carrier protein] → 3-Oxoisotetradecanoyl-[acyl-carrier protein] + acyl carrier protein + CO2 | cytoplasm | 2.3.1.179 | XNR_4509 | -
3-oxoacyl-[acyl-carrier-protein] reductase (iso-C14:0) | 3-Oxoisotetradecanoyl-[acyl-carrier protein] + H+ + NADPH ⇌ (R)-3-Hydroxyisotetradecanoyl-[acyl-carrier protein] + NADP+ | cytoplasm | 1.1.1.100 | XNR_0589 or XNR_3581 or XNR_4461 or XNR_4989 or XNR_5007 or XNR_5492 or XNR_5493 or XNR_5881 | -
3-hydroxyacyl-[acyl-carrier-protein] dehydratase (iso-C14:0) | (R)-3-Hydroxyisotetradecanoyl-[acyl-carrier protein] → H2O + trans-isoetradec-2-enoyl-[acyl-carrier protein] | cytoplasm | 4.2.1.58 | - | -
enoyl-[acyl-carrier-protein] reductase (NADH) (iso-C14:0) | H+ + NADH + trans-isoetradec-2-enoyl-[acyl-carrier protein] → Isomyristoyl-ACP (iso-C14:0ACP) + NAD+ | cytoplasm | 1.3.1.9 | XNR_5008 | -
3-oxoacyl-[acyl-carrier-protein] synthase (iso-C16:0) | H+ + Isomyristoyl-ACP (iso-C14:0ACP) + Malonyl-[acyl-carrier protein] → 3-Oxoisohexadecanoyl-[acyl-carrier protein] + acyl carrier protein + CO2 | cytoplasm | 2.3.1.179 | XNR_4509 | -
3-oxoacyl-[acyl-carrier-protein] reductase (iso-C16:0) | 3-Oxoisohexadecanoyl-[acyl-carrier protein] + H+ + NADPH ⇌ R-3-hydroxyisopalmitoyl-[acyl-carrier protein] + NADP+ | cytoplasm | 1.1.1.100 | XNR_0589 or XNR_3581 or XNR_4461 or XNR_4989 or XNR_5007 or XNR_5492 or XNR_5493 or XNR_5881 | -
3-hydroxyacyl-[acyl-carrier-protein] dehydratase (iso-C16:0) | R-3-hydroxyisopalmitoyl-[acyl-carrier protein] → H2O + trans-isohexadec-2-enoyl-[acyl-carrier protein] | cytoplasm | 4.2.1.58 | - | -
enoyl-[acyl-carrier-protein] reductase (NADH) (iso-C16:0) | H+ + NADH + trans-isohexadec-2-enoyl-[acyl-carrier protein] → Isopalmitoyl-ACP (iso-C16:0ACP) + NAD+ | cytoplasm | 1.3.1.9 | XNR_5008 | -
3-oxoacyl-[acyl-carrier-protein] synthase (iso-C18:0) | H+ + Isopalmitoyl-ACP (iso-C16:0ACP) + Malonyl-[acyl-carrier protein] → 3-Oxoisooctadecanoyl-[acyl-carrier protein] + acyl carrier protein + CO2 | cytoplasm | 2.3.1.179 | XNR_4509 | -
3-oxoacyl-[acyl-carrier-protein] reductase (iso-C18:0) | 3-Oxoisooctadecanoyl-[acyl-carrier protein] + H+ + NADPH ⇌ (R)-3-Hydroxyisooctadecanoyl-[acyl-carrier protein] + NADP+ | cytoplasm | 1.1.1.100 | XNR_0589 or XNR_3581 or XNR_4461 or XNR_4989 or XNR_5007 or XNR_5492 or XNR_5493 or XNR_5881 | -
1-hexadecanoyl-sn-glycerol 3-phosphate O-acyltransferase (iso-C16:0) | 1-isohexadecanoyl-sn-glycerol 3-phosphate + Isopalmitoyl-ACP (iso-C16:0ACP) → acyl carrier protein + 1,2-diisohexadecanoyl-sn-glycerol 3-phosphate | cytoplasm | 2.3.1.51 | XNR_0090 or XNR_4758 or XNR_5063 or XNR_5281 or XNR_5575 | -
CDP-diacylglycerol synthetase (iso-C16:0) | CTP + H+ + 1,2-diisohexadecanoyl-sn-glycerol 3-phosphate → CDP-1,2-diisohexadecanoylglycerol + Diphosphate | cytoplasm | 2.7.7.41 | XNR_1196 | -
cardiolipin synthase II (iso-C16:0) | CDP-1,2-diisohexadecanoylglycerol + Phosphatidylglycerol (diisohexadecanoyl, iso-C16:0) → cardiolipin (isotetrahexadecanoyl, iso-C16:0) + CMP + H+ | cytoplasm | 2.7.8.41 | XNR_5455 | -
Phosphatidylglycerol synthase (iso-C16:0) | CDP-1,2-diisohexadecanoylglycerol + Glycerol 3-phosphate → CMP + H+ + Phosphatidylglycerophosphate (diisohexadecanoyl, iso-C16:0) | cytoplasm | 2.7.8.5 | XNR_1110 or XNR_5326 | -
Phosphatidylinositol synthase (iso-C16:0) | CDP-1,2-diisohexadecanoylglycerol + myo-Inositol → CMP + H+ + phosphatidylinositol (diisohexadecanoyl, iso-C16:0) | cytoplasm | - | XNR_5326 | -
Phosphatidylserine syntase (iso-C16:0) | CDP-1,2-diisohexadecanoylglycerol + L-Serine → CMP + H+ + phosphatidylserine (diisohexadecanoyl, iso-C16:0) | cytoplasm | 2.7.8.8 | XNR_0462 or XNR_3542 | -
Phosphatidylserine decarboxylase (iso-C16:0) | H+ + phosphatidylserine (diisohexadecanoyl, iso-C16:0) → CO2 + phosphatidylethanolamine (diisohexadecanoyl, iso-C16:0) | cytoplasm | 4.1.1.65 | XNR_0461 | -
Phosphatidate phosphatase (iso-C16:0) | H2O + 1,2-diisohexadecanoyl-sn-glycerol 3-phosphate → Phosphate + 1,2-Diacyl-sn-glycerol (diisohexadecanoyl, iso-C16:0) | cytoplasm | 3.1.3.4 | - | -
Triacylglycerol synthase (iso-C16:0) | Isopalmitoyl-ACP (iso-C16:0ACP) + 1,2-Diacyl-sn-glycerol (diisohexadecanoyl, iso-C16:0) → acyl carrier protein + Triacylglycerol (triisohexadecanoyl, iso-C16:0) | cytoplasm | 2.3.1.20 | - | -
acyl-(acyl carrier protein):phosphate acyltransferase (iso-C16:0) | H+ + Isopalmitoyl-ACP (iso-C16:0ACP) + Phosphate → acyl carrier protein + Isohexadecanoyl-phosphate (n-C16:0) | cytoplasm | - | - | -
acylphosphatase (iso-C16:0) | H2O + Isohexadecanoyl-phosphate (n-C16:0) → 2 H+ + Isohexadecanoate (n-C16:0) + Phosphate | cytoplasm | 3.6.1.7 | XNR_1231 | -
acyl-phosphate:glycerol-3-phosphate acyltransferase (iso-C16:0) | Glycerol 3-phosphate + Isohexadecanoyl-phosphate (n-C16:0) → 1-isohexadecanoyl-sn-glycerol 3-phosphate + H+ + Phosphate | cytoplasm | - | - | -
enoyl-[acyl-carrier-protein] reductase (NADPH) (iso-C16:0) | H+ + NADPH + trans-isohexadec-2-enoyl-[acyl-carrier protein] → Isopalmitoyl-ACP (iso-C16:0ACP) + NADP+ | cytoplasm | 1.3.1.10 | XNR_5008 | -
1-tetradecanoyl-sn-glycerol 3-phosphate O-acyltransferase (iso-C14:0) | 1-isotetradecanoyl-sn-glycerol 3-phosphate + Isomyristoyl-ACP (iso-C14:0ACP) → acyl carrier protein + 1,2-diisotetradecanoyl-sn-glycerol 3-phosphate | cytoplasm | 2.3.1.51 | XNR_0090 or XNR_4758 or XNR_5063 or XNR_5281 or XNR_5575 | -
CDP-diacylglycerol synthetase (iso-C14:0) | CTP + H+ + 1,2-diisotetradecanoyl-sn-glycerol 3-phosphate → CDP-1,2-diisotetradecanoylglycerol + Diphosphate | cytoplasm | 2.7.7.41 | XNR_1196 | -
cardiolipin synthase II (iso-C14:0) | CDP-1,2-diisotetradecanoylglycerol + Phosphatidylglycerol (diisotetradecanoyl, iso-C14:0) → cardiolipin (isotetratetradecanoyl, iso-C14:0) + CMP + H+ | cytoplasm | 2.7.8.41 | XNR_5455 | -
Phosphatidylglycerol synthase (iso-C14:0) | CDP-1,2-diisotetradecanoylglycerol + Glycerol 3-phosphate → CMP + H+ + Phosphatidylglycerophosphate (diisotetradecanoyl, iso-C14:0) | cytoplasm | 2.7.8.5 | XNR_1110 or XNR_5326 | -
Phosphatidylinositol synthase (iso-C14:0) | CDP-1,2-diisotetradecanoylglycerol + myo-Inositol → CMP + H+ + phosphatidylinositol (diisotetradecanoyl, iso-C14:0) | cytoplasm | - | XNR_5326 | -
Phosphatidylserine syntase (iso-C14:0) | CDP-1,2-diisotetradecanoylglycerol + L-Serine → CMP + H+ + phosphatidylserine (diisotetradecanoyl, iso-C14:0) | cytoplasm | 2.7.8.8 | XNR_0462 or XNR_3542 | -
Phosphatidylserine decarboxylase (iso-C14:0) | H+ + phosphatidylserine (diisotetradecanoyl, iso-C14:0) → CO2 + phosphatidylethanolamine (diisotetradecanoyl, iso-C14:0) | cytoplasm | 4.1.1.65 | XNR_0461 | -
Phosphatidate phosphatase (iso-C14:0) | H2O + 1,2-diisotetradecanoyl-sn-glycerol 3-phosphate → Phosphate + 1,2-Diacyl-sn-glycerol (diisotetradecanoyl, iso-C14:0) | cytoplasm | 3.1.3.4 | - | -
Triacylglycerol synthase (iso-C14:0) | Isomyristoyl-ACP (iso-C14:0ACP) + 1,2-Diacyl-sn-glycerol (diisotetradecanoyl, iso-C14:0) → acyl carrier protein + Triacylglycerol (triisotetradecanoyl, iso-C14:0) | cytoplasm | 2.3.1.20 | - | -
acyl-(acyl carrier protein):phosphate acyltransferase (iso-C14:0) | H+ + Isomyristoyl-ACP (iso-C14:0ACP) + Phosphate → acyl carrier protein + Isotetradecanoyl-phosphate (iso-C14:0) | cytoplasm | - | - | -
acylphosphatase (iso-C14:0) | H2O + Isotetradecanoyl-phosphate (iso-C14:0) → 2 H+ + Isotetradecanoate (iso-C14:0) + Phosphate | cytoplasm | 3.6.1.7 | XNR_1231 | -
acyl-phosphate:glycerol-3-phosphate acyltransferase (iso-C14:0) | Glycerol 3-phosphate + Isotetradecanoyl-phosphate (iso-C14:0) → 1-isotetradecanoyl-sn-glycerol 3-phosphate + H+ + Phosphate | cytoplasm | - | - | -
enoyl-[acyl-carrier-protein] reductase (NADPH) (iso-C14:0) | H+ + NADPH + trans-isoetradec-2-enoyl-[acyl-carrier protein] → Isomyristoyl-ACP (iso-C14:0ACP) + NADP+ | cytoplasm | 1.3.1.10 | XNR_5008 | -
enoyl-[acyl-carrier-protein] reductase (NADPH) (iso-C12:0) | H+ + NADPH + trans-isododec-2-enoyl-[acyl-carrier protein] → Isododecanoyl-ACP (iso-C12:0ACP) + NADP+ | cytoplasm | 1.3.1.10 | XNR_5008 | -
enoyl-[acyl-carrier-protein] reductase (NADPH) (iso-C10:0) | H+ + NADPH + trans-isodec-2-enoyl-[acyl-carrier protein] → Isodecanoyl-ACP (iso-C10:0ACP) + NADP+ | cytoplasm | 1.3.1.10 | XNR_5008 | -
enoyl-[acyl-carrier-protein] reductase (NADPH) (iso-C8:0) | H+ + NADPH + trans-isooct-2-enoyl-[acyl-carrier protein] → Isooctanoyl-ACP (iso-C8:0ACP) + NADP+ | cytoplasm | 1.3.1.10 | XNR_5008 | -
enoyl-[acyl-carrier-protein] reductase (NADPH) (iso-C6:0) | H+ + NADPH + trans-isohex-2-enoyl-[acyl-carrier protein] → Isohexanoyl-ACP (iso-C6:0ACP) + NADP+ | cytoplasm | 1.3.1.10 | XNR_5008 | -
3-oxoacyl-[acyl-carrier-protein] synthase (iso-C7:0) | H+ + Isovaleryl-ACP (iso-C5:0ACP) + Malonyl-[acyl-carrier protein] → 3-Oxoisoheptanoyl-[acyl-carrier protein] + acyl carrier protein + CO2 | cytoplasm | 2.3.1.179 | XNR_4509 | -
3-oxoacyl-[acyl-carrier-protein] reductase (iso-C7:0) | 3-Oxoisoheptanoyl-[acyl-carrier protein] + H+ + NADPH ⇌ (R)-3-Hydroxyisoheptanoyl-[acyl-carrier protein] + NADP+ | cytoplasm | 1.1.1.100 | XNR_0589 or XNR_3581 or XNR_4461 or XNR_4989 or XNR_5007 or XNR_5492 or XNR_5493 or XNR_5881 | -
3-hydroxyacyl-[acyl-carrier-protein] dehydratase (iso-C7:0) | (R)-3-Hydroxyisoheptanoyl-[acyl-carrier protein] → H2O + trans-isohep-2-enoyl-[acyl-carrier protein] | cytoplasm | 4.2.1.58 | - | -
enoyl-[acyl-carrier-protein] reductase (NADH) (iso-C7:0) | H+ + NADH + trans-isohep-2-enoyl-[acyl-carrier protein] → Isoheptanoyl-ACP (iso-C7:0ACP) + NAD+ | cytoplasm | 1.3.1.9 | XNR_5008 | -
3-oxoacyl-[acyl-carrier-protein] synthase (iso-C9:0) | H+ + Isoheptanoyl-ACP (iso-C7:0ACP) + Malonyl-[acyl-carrier protein] → 3-Oxoisononanoyl-[acyl-carrier protein] + acyl carrier protein + CO2 | cytoplasm | 2.3.1.179 | XNR_4509 | -
3-oxoacyl-[acyl-carrier-protein] reductase (iso-C9:0) | 3-Oxoisononanoyl-[acyl-carrier protein] + H+ + NADPH ⇌ (R)-3-Hydroxyisononanoyl-[acyl-carrier protein] + NADP+ | cytoplasm | 1.1.1.100 | XNR_0589 or XNR_3581 or XNR_4461 or XNR_4989 or XNR_5007 or XNR_5492 or XNR_5493 or XNR_5881 | -
3-hydroxyacyl-[acyl-carrier-protein] dehydratase (iso-C9:0) | (R)-3-Hydroxyisononanoyl-[acyl-carrier protein] → H2O + trans-isonon-2-enoyl-[acyl-carrier protein] | cytoplasm | 4.2.1.58 | - | -
enoyl-[acyl-carrier-protein] reductase (NADH) (iso-C9:0) | H+ + NADH + trans-isonon-2-enoyl-[acyl-carrier protein] → Isononanoyl-ACP (iso-C9:0ACP) + NAD+ | cytoplasm | 1.3.1.9 | XNR_5008 | -
3-oxoacyl-[acyl-carrier-protein] synthase (iso-C11:0) | H+ + Isononanoyl-ACP (iso-C9:0ACP) + Malonyl-[acyl-carrier protein] → 3-Oxoisoundecanoyl-[acyl-carrier protein] + acyl carrier protein + CO2 | cytoplasm | 2.3.1.179 | XNR_4509 | -
3-oxoacyl-[acyl-carrier-protein] reductase (iso-C11:0) | 3-Oxoisoundecanoyl-[acyl-carrier protein] + H+ + NADPH ⇌ (R)-3-Hydroxyisoundecanoyl-[acyl-carrier protein] + NADP+ | cytoplasm | 1.1.1.100 | XNR_0589 or XNR_3581 or XNR_4461 or XNR_4989 or XNR_5007 or XNR_5492 or XNR_5493 or XNR_5881 | -
3-hydroxyacyl-[acyl-carrier-protein] dehydratase (iso-C11:0) | (R)-3-Hydroxyisoundecanoyl-[acyl-carrier protein] → H2O + trans-isoundec-2-enoyl-[acyl-carrier protein] | cytoplasm | 4.2.1.58 | - | -
enoyl-[acyl-carrier-protein] reductase (NADH) (iso-C11:0) | H+ + NADH + trans-isoundec-2-enoyl-[acyl-carrier protein] → Isoundecanoyl-ACP (iso-C11:0ACP) + NAD+ | cytoplasm | 1.3.1.9 | XNR_5008 | -
3-oxoacyl-[acyl-carrier-protein] synthase (iso-C13:0) | H+ + Isoundecanoyl-ACP (iso-C11:0ACP) + Malonyl-[acyl-carrier protein] → 3-Oxoisotridecanoyl-[acyl-carrier protein] + acyl carrier protein + CO2 | cytoplasm | 2.3.1.179 | XNR_4509 | -
3-oxoacyl-[acyl-carrier-protein] reductase (iso-C13:0) | 3-Oxoisotridecanoyl-[acyl-carrier protein] + H+ + NADPH ⇌ (R)-3-Hydroxyisotridecanoyl-[acyl-carrier protein] + NADP+ | cytoplasm | 1.1.1.100 | XNR_0589 or XNR_3581 or XNR_4461 or XNR_4989 or XNR_5007 or XNR_5492 or XNR_5493 or XNR_5881 | -
3-hydroxyacyl-[acyl-carrier-protein] dehydratase (iso-C13:0) | (R)-3-Hydroxyisotridecanoyl-[acyl-carrier protein] → H2O + trans-isotridec-2-enoyl-[acyl-carrier protein] | cytoplasm | 4.2.1.58 | - | -
enoyl-[acyl-carrier-protein] reductase (NADH) (iso-C13:0) | H+ + NADH + trans-isotridec-2-enoyl-[acyl-carrier protein] → Isotridecanoyl-ACP (iso-C13:0ACP) + NAD+ | cytoplasm | 1.3.1.9 | XNR_5008 | -
3-oxoacyl-[acyl-carrier-protein] synthase (iso-C15:0) | H+ + Isotridecanoyl-ACP (iso-C13:0ACP) + Malonyl-[acyl-carrier protein] → 3-Oxoisopentadecanoyl-[acyl-carrier protein] + acyl carrier protein + CO2 | cytoplasm | 2.3.1.179 | XNR_4509 | -
3-oxoacyl-[acyl-carrier-protein] reductase (iso-C15:0) | 3-Oxoisopentadecanoyl-[acyl-carrier protein] + H+ + NADPH ⇌ (R)-3-Hydroxyisopentadecanoyl-[acyl-carrier protein] + NADP+ | cytoplasm | 1.1.1.100 | XNR_0589 or XNR_3581 or XNR_4461 or XNR_4989 or XNR_5007 or XNR_5492 or XNR_5493 or XNR_5881 | -
3-hydroxyacyl-[acyl-carrier-protein] dehydratase (iso-C15:0) | (R)-3-Hydroxyisopentadecanoyl-[acyl-carrier protein] → H2O + trans-isopentadec-2-enoyl-[acyl-carrier protein] | cytoplasm | 4.2.1.58 | - | -
enoyl-[acyl-carrier-protein] reductase (NADH) (iso-C15:0) | H+ + NADH + trans-isopentadec-2-enoyl-[acyl-carrier protein] → Isopentadecanoyl-ACP (iso-C15:0ACP) + NAD+ | cytoplasm | 1.3.1.9 | XNR_5008 | -
3-oxoacyl-[acyl-carrier-protein] synthase (iso-C17:0) | H+ + Isopentadecanoyl-ACP (iso-C15:0ACP) + Malonyl-[acyl-carrier protein] → 3-Oxoisoheptadecanoyl-[acyl-carrier protein] + acyl carrier protein + CO2 | cytoplasm | 2.3.1.179 | XNR_4509 | -
3-oxoacyl-[acyl-carrier-protein] reductase (iso-C17:0) | 3-Oxoisoheptadecanoyl-[acyl-carrier protein] + H+ + NADPH ⇌ (R)-3-Hydroxyisoheptadecanoyl-[acyl-carrier protein] + NADP+ | cytoplasm | 1.1.1.100 | XNR_0589 or XNR_3581 or XNR_4461 or XNR_4989 or XNR_5007 or XNR_5492 or XNR_5493 or XNR_5881 | -
3-hydroxyacyl-[acyl-carrier-protein] dehydratase (iso-C17:0) | (R)-3-Hydroxyisoheptadecanoyl-[acyl-carrier protein] → H2O + trans-isoheptadec-2-enoyl-[acyl-carrier protein] | cytoplasm | 4.2.1.58 | - | -
enoyl-[acyl-carrier-protein] reductase (NADH) (iso-C17:0) | H+ + NADH + trans-isoheptadec-2-enoyl-[acyl-carrier protein] → Isoheptadecanoyl-ACP (iso-C17:0ACP) + NAD+ | cytoplasm | 1.3.1.9 | XNR_5008 | -
1-heptadecanoyl-sn-glycerol 3-phosphate O-acyltransferase (iso-C17:0) | 1-isoheptadecanoyl-sn-glycerol 3-phosphate + Isoheptadecanoyl-ACP (iso-C17:0ACP) → acyl carrier protein + 1,2-diisoheptadecanoyl-sn-glycerol 3-phosphate | cytoplasm | 2.3.1.51 | XNR_0090 or XNR_4758 or XNR_5063 or XNR_5281 or XNR_5575 | -
CDP-diacylglycerol synthetase (iso-C17:0) | CTP + H+ + 1,2-diisoheptadecanoyl-sn-glycerol 3-phosphate → CDP-1,2-diisoheptadecanoylglycerol + Diphosphate | cytoplasm | 2.7.7.41 | XNR_1196 | -